SnoN Signaling in Proliferating Cells and Postmitotic Neurons
SnoN Signaling in Proliferating Cells and Postmitotic Neurons. Shirin Bonni, et al. FEBS Lett. ;586(14):1977-1983. PMC3383335, F1

a. SnoN promotes TGFβ-induced transcription and biological responses by acting as an adaptor inducing a Smad-SnoN-ING2 multiprotein complex on promoters of TGFβ-responsive genes. b. Sumoylation is critical for the ability of SnoN to inhibit TGFβ-induced EMT. In epithelial cells, the SUMO E3 ligase PIAS1 sumoylates SnoN and thereby maintains the expression of epithelial markers and phenotype. Activation of TGFβ pathway results in the degradation of PIAS1 and subsequent reduction in the level of sumoylated SnoN, thus facilitating EMT.

Automatic matches of the figure's words to Homo sapiens gene names (unchecked): ING2, PIAS1, CDH1
